Phosphorylcholine
Labeo catla, Comparative Toxicogenomics Database, MeSH D010767

Interactions in context:
- Calcium Chloride promotes the reaction [CRP protein binds to Phosphorylcholine] (PMID 12151716)
